Organism: Homo sapiens

Subunits
Histone deacetylase 1 (HDAC1, UniProt Q13547), EC 3.5.1.98. Responsible for the deacetylation of lysine residues on the N-terminal part of the core histones (H2A, H2B, H3 and H4). Histone deacetylation gives a tag for epigenetic repression and plays an important role in transcriptional regulation, cell cycle progression and developmental events. Histone deacetylases act via the formation of large multiprotein complexes. Deacetylates SP proteins, SP1 and SP3, and regulates their function. Component of the BRG1-RB1-HDAC1 complex, which negatively regulates the CREST-mediated transcription in resting neurons. Upon calcium stimulation, HDAC1 is released from the complex and CREBBP is recruited, which facilitates transcriptional activation. Deacetylates TSHZ3 and regulates its transcriptional repressor activity. Deacetylates 'Lys-310' in RELA and thereby inhibits the transcriptional activity of NF-kappa-B. Deacetylates NR1D2 and abrogates the effect of KAT5-mediated relieving of NR1D2 transcription repression activity. Component of a RCOR/GFI/KDM1A/HDAC complex that suppresses, via histone deacetylase (HDAC) recruitment, a number of genes implicated in multilineage blood cell development. Involved in CIART-mediated transcriptional repression of the circadian transcriptional activator: CLOCK-ARNTL/BMAL1 heterodimer. Required for the transcriptional repression of circadian target genes, such as PER1, mediated by the large PER complex or CRY1 through histone deacetylation.
Nuclear receptor corepressor 2 (NCOR2, UniProt Q9Y618). Mediates the transcriptional repression activity of some nuclear receptors by promoting chromatin condensation, thus preventing access of the basal transcription. Isoform 1 and isoform 5 have different affinities for different nuclear receptors
Recombining binding protein suppressor of hairless (RBPJ, UniProt Q06330). Transcriptional regulator that plays a central role in Notch signaling, a signaling pathway involved in cell-cell communication that regulates a broad spectrum of cell-fate determinations. Acts as a transcriptional repressor when it is not associated with Notch proteins. When associated with some NICD product of Notch proteins (Notch intracellular domain), it acts as a transcriptional activator that activates transcription of Notch target genes. Probably represses or activates transcription via the recruitment of chromatin remodeling complexes containing histone deacetylase or histone acetylase proteins, respectively. Specifically binds to the immunoglobulin kappa-type J segment recombination signal sequence. Binds specifically to methylated DNA.

Enzyme or complex: CBF1-HDAC1-SMRT complex